MNXR182937: 1-Phosphatidyl-1D-myo-inositol-4,5-bisphosphate inositoltrisphosphohydrolase

Reaction: 1D-myo-inositol 1,4,5-trisphosphate (MNXM1103971) + H(+) (MNXM1) + 1,2-Diacyl-sn-glycerol (MNXM738572) = Phosphatidylinositol-4,5-bisphosphate (MNXM732420) + H2O (WATER)
Mass and charge balanced.
Compounds:
- 1D-myo-inositol 1,4,5-trisphosphate (MNXM1103971; chebi:203600), C6H9O15P3, charge -6, SMILES O=P([O-])([O-])O[C@@H]1[C@H](O)[C@H](O)[C@@H](OP(=O)([O-])[O-])[C@H](OP(=O)([O-])[O-])[C@H]1O
- H(+) (MNXM1; mnx:PROTON), H, charge 1, SMILES [H+]
- 1,2-Diacyl-sn-glycerol (MNXM738572; seedM:cpd19004), C5H6O5*2, charge 0, SMILES [*]C(=O)OCC(CO)OC([*])=O
- Phosphatidylinositol-4,5-bisphosphate (MNXM732420; seedM:cpd12582), C11H14O19P3*2, charge -5, SMILES [*]C(=O)OC[C@H](COP(=O)([O-])O[C@@H]1[C@H](O)[C@H](O)[C@@H](OP(=O)([O-])[O-])[C@H](OP(=O)([O-])[O-])[C@H]1O)OC([*])=O
- H2O (WATER; mnx:WATER), H2O, charge 0, SMILES [H]O[H]

The same reaction in each source database:
- ModelSEED rxn39400 (1-Phosphatidyl-1D-myo-inositol-4,5-bisphosphate inositoltrisphosphohydrolase): H2O + Phosphatidylinositol-4,5-bisphosphate = H+ + Ins(1,4,5)P3 + 1,2-Diacyl-sn-glycerol
